EC 1.14.11.79: protein-L-histidine (3S)-3-hydroxylase

Reaction catalysed:
- L-histidyl-[protein] + 2-oxoglutarate + O2 = (3S)-3-hydroxy-L-histidyl-[protein] + succinate + CO2
Other names: protein histidyl hydroxylase
Comments:
- The human enzymes encoded by the RIOX1 and RIOX2 genes catalyze the hydroxylation of L-histidine residues in the 60S ribosomal proteins Rpl8 and L27a, respectively.
- Both proteins contain JmjC and winged helix domains, and both also catalyze histone L-lysine demethylation activities.
Class: Oxidoreductases (EC 1.-.-.-) > Acting on paired donors, with incorporation or reduction of molecular oxygen. The oxygen incorporated need not be derived from O2 (EC 1.14.-.-) > With 2-oxoglutarate as one donor, and incorporation of one atom each of oxygen into both donors (EC 1.14.11.-)
Rhea reactions: L-histidyl-[protein] + 2-oxoglutarate + O2 = (3S)-3-hydroxy-L-histidyl-[protein] + succinate + CO2 (RHEA:54256)
Cofactors recorded on its proteins: Fe(2+) (11)

Swiss-Prot proteins (11 in 7 organisms):
- Bos taurus (Bovine): RIOX1 (A5PK74), RIOX2 (Q5EA24)
- Danio rerio (Zebrafish) (Brachydanio rerio): riox1 (A3KP59)
- Gallus gallus (Chicken): RIOX1 (Q5ZMM1)
- Homo sapiens (Human): RIOX1 (Q9H6W3), RIOX2 (Q8IUF8)
- Mus musculus (Mouse): Riox1 (Q9JJF3), Riox2 (Q8CD15)
- Pongo abelii (Sumatran orangutan) (Pongo pygmaeus abelii): RIOX2 (Q5R673)
- Rattus norvegicus (Rat): Riox1 (D3ZU57), Riox2 (Q8CFC1)
